Organism: Burkholderia pseudomallei (strain 1106a)

Member: Lipoprotein signal peptidase, gene lspA (BURPS1106A_0970), UniProt A3NSD0, EC 3.4.23.36
  Release of signal peptides from bacterial membrane prolipoproteins. Hydrolyzes -Xaa-Yaa-Zaa-|-(S,diacylglyceryl)Cys-, in which Xaa is hydrophobic (preferably Leu), and Yaa (Ala or Ser) and Zaa (Gly or Ala) have small, neutral side chains.
  Location: Cell inner membrane; Multi-pass membrane protein
  Evidence for the pathway: by sequence model

Pathway: lipoprotein biosynthesis (signal peptide cleavage) (protein modification) in Burkholderia pseudomallei (strain 1106a).
